# soxR regulon

Organism: Escherichia coli K-12 MG1655
Source: CoryneRegNet 7

Activated targets (2):
- soxS (b4062), DNA-binding transcriptional dual regulator SoxS: site CCTCAAGTTAACTTGAGG, experimental (RegulonDB)
Operon starting at b1612
  - fumC (b1611), fumarase C: experimental (RegulonDB)

Repressed targets (1):
- soxR (b4063), DNA-binding transcriptional dual regulator SoxR: site CCTCAAGTTAACTTGAGG, experimental (RegulonDB)

Regulator gene: b4063, DNA-binding transcriptional dual regulator SoxR
